Pathway: chorismate biosynthesis
Organism: Novosphingobium aromaticivorans (strain ATCC 700278 / DSM 12444 / CCUG 56034 / CIP 105152 / NBRC 16084 / F199)

Class: Metabolic intermediate biosynthesis

Sub-pathway: chorismate from D-erythrose 4-phosphate and phosphoenolpyruvate
Step 5 of 7: Shikimate kinase, gene aroK (Saro_1900), UniProt Q2G733, EC 2.7.1.71
  shikimate + ATP = 3-phosphoshikimate + ADP + H(+) [RHEA:13121]
  Cofactors: Mg(2+)
  Location: Cytoplasm
  Evidence for the pathway: by sequence model
Step 6 of 7: 3-phosphoshikimate 1-carboxyvinyltransferase, gene aroA (Saro_1326), UniProt Q2G8Q3, EC 2.5.1.19
  3-phosphoshikimate + phosphoenolpyruvate => 5-O-(1-carboxyvinyl)-3-phosphoshikimate + phosphate [RHEA:21256]
  Location: Cytoplasm
  Evidence for the pathway: by sequence model
Step 7 of 7: Chorismate synthase, gene aroC (Saro_0009), UniProt Q2GCF2, EC 4.2.3.5
  5-O-(1-carboxyvinyl)-3-phosphoshikimate = chorismate + phosphate [RHEA:21020]
  Cofactors: FMNH2
  Function: Catalyzes the anti-1,4-elimination of the C-3 phosphate and the C-6 proR hydrogen from 5-enolpyruvylshikimate-3-phosphate (EPSP) to yield chorismate, which is the branch point compound that serves as the starting substrate for the three terminal pathways of aromatic amino acid biosynthesis. This reaction introduces a second double bond into the aromatic ring system.
  Evidence for the pathway: by sequence model
